# YwzG - Streptococcaceae

Organism: Streptococcaceae
Source: RegPrecise 3
Regulator type: Transcription factor
Regulation mode: repressor
Genomes: Streptococcus pyogenes M1 GAS (3 genes); Streptococcus pneumoniae TIGR4 (3 genes); Streptococcus mutans UA159 (3 genes); Streptococcus uberis 0140J (3 genes); Streptococcus thermophilus CNRZ1066 (2 genes); Streptococcus mitis B6 (3 genes); Streptococcus sanguinis SK36 (3 genes); Streptococcus suis 05ZYH33 (7 genes); Streptococcus gordonii str. Challis substr. CH1 (3 genes); Streptococcus dysgalactiae subsp. equisimilis GGS_124 (3 genes); Streptococcus equi subsp. zooepidemicus MGCS10565 (3 genes); Streptococcus gallolyticus UCN34 (3 genes)
Most common sites: TATATAAAATTTTTATATA, TATATAAAAATTTTATATA, TATATAAAAATTTTACACA, TATATAAAATATTTATATA, TATATAATATTTTTACATA, TATATAAAATTTATATATA

Regulated gene orthologs, most conserved first:
- ywzG (Predicted transcriptional regulator, PadR family): 12 of 12 genomes (SPy2172, SP_0100, SMU.1704, SUB1811, str1989, smi_1985, SSA_2336, SSU05_1131, SGO_0052, SDEG_2112, Sez_1913, GALLO_2226)
- lp_3217 (Predicted integral membrane protein): 11 of 12 genomes (SPy2173, SP_0099, SMU.1705, SUB1812, smi_1986, SSA_2337, SSU05_1133, SGO_0051, SDEG_2113, Sez_1914, GALLO_2227)
- lp_3218 (Conserved hypothetical protein): 11 of 12 genomes (SPy2174, SP_0098, SMU.1706, SUB1813, smi_1987, SSA_2338, SSU05_1134, SGO_0050, SDEG_2114, Sez_1915, GALLO_2228)
- SSU05_1132 (Predicted membrane protein): 1 of 12 genomes (SSU05_1132)

Biological process: Transport
Regulator family: PadR
